CBS (Homo sapiens): relations recorded in PathBank
The pairs below are inferred automatically from reactions and complexes. Any citations are for those, not for the pair itself.

CBS catalyses a step that precedes the step catalysed by CA1; CNDP1; FAH; FBP1; HAGH; ITPA; UGDH.